Subunit: TIMM44
Organism: Homo sapiens

Complexes listed under this subunit:
- HT_SC_Cluster74: TIMM44, CBS, HSPA9 [Compleat]
- HSPA9-GRPEL1-GRPEL2-TIMM44 complex: TIMM44, HSPA9, GRPEL2, GRPEL1 [CORUM; PMID 28848044]
- PAM complex: TIMM44, HSPA9, GRPEL2, DNAJC19, GRPEL1, PAM16, DNAJC15 [Compleat; PMID 16107694]
- TIM (TIMM17ab, TIMM23, TIMM44) complex, mitochondrial: TIMM44, TIMM17B, TIMM17A [Compleat; PMID 10339406]